Metabolism of lipids (SBML model, repository systemsomicslab/MSLipidMapper) (part 2 of 6)

Organism: Plasmodium falciparum 3D7
Annotated as: Reactome R-PFA-556833, GO:0006629

This event has been computationally inferred from an event that has been demonstrated in another species.The inference is based on the homology mapping from PANTHER. Briefly, reactions for which all involved PhysicalEntities (in input, output and catalyst) have a mapped orthologue/paralogue (for complexes at least 75% of components must have a mapping) are inferred to the other species. High level events are also inferred for these events to allow for easier navigation.More details and caveats of the event inference in Reactome. For details on PANTHER see also: http://www.pantherdb.org/about.jsp

- L-Ser [cytosol]: symbol species_200736; Reactome R-ALL-200736. Derived from a Reactome SimpleEntity. This is a small compound
- ELOVL5/ELOVL2 [endoplasmic reticulum membrane]: symbol species_11124722; Reactome R-PFA-2046072; UniProt C0H545; UniProt C6KSQ7; Reactome R-HSA-2046072. Derived from a Reactome DefinedSet. This is a list of alternative entities, any of which can perform the given function
- 2-acyl LPS [endoplasmic reticulum membrane]: symbol species_1498722; Reactome R-ALL-1498722. Derived from a Reactome SimpleEntity. This is a small compound
- CTP [mitochondrial matrix]: symbol species_110577; Reactome R-ALL-110577. Derived from a Reactome SimpleEntity. This is a small compound
- ALA-CoA [endoplasmic reticulum lumen]: symbol species_2046062; Reactome R-ALL-2046062. Derived from a Reactome SimpleEntity. This is a small compound
- Cho [extracellular region]: symbol species_264638; Reactome R-ALL-264638. Derived from a Reactome SimpleEntity. This is a small compound
- 2-MAG [endoplasmic reticulum membrane]: symbol species_1498728; Reactome R-ALL-1498728. Derived from a Reactome SimpleEntity. This is a small compound
- PGH2 [cytosol]: symbol species_265283; Reactome R-ALL-265283. Derived from a Reactome SimpleEntity. This is a small compound
- 1-acyl LPG [endoplasmic reticulum membrane]: symbol species_1498740; Reactome R-ALL-1498740. Derived from a Reactome SimpleEntity. This is a small compound
- PI(4,5)P2, PI(3,4)P2, PI(3,4,5)P3 [early endosome membrane]: symbol species_8849959; Reactome R-ALL-8849959. Derived from a Reactome DefinedSet. This is a list of alternative entities, any of which can perform the given function
- Mal-CoA [cytosol]: symbol species_29508; Reactome R-ALL-29508. Derived from a Reactome SimpleEntity. This is a small compound
- sphingoid base [cytoplasm]: symbol species_5279323; Reactome R-ALL-5279323. Derived from a Reactome SimpleEntity. This is a small compound
- PGE2 [cytosol]: symbol species_265287; Reactome R-ALL-265287. Derived from a Reactome SimpleEntity. This is a small compound
- PPi [cytosol]: symbol species_111294; Reactome R-ALL-111294. Derived from a Reactome SimpleEntity. This is a small compound
- PC [plasma membrane]: symbol species_429802; Reactome R-ALL-429802. Derived from a Reactome SimpleEntity. This is a small compound
- 3ODC-CoA [cytosol]: symbol species_548829; Reactome R-ALL-548829. Derived from a Reactome SimpleEntity. This is a small compound
- LPCAT [endoplasmic reticulum membrane]: symbol species_11124082; Reactome R-PFA-1524029; UniProt Q8IKZ8; UniProt Q8I310; Reactome R-HSA-1524029. Derived from a Reactome DefinedSet. This is a list of alternative entities, any of which can perform the given function
- 3HODC-CoA [cytosol]: symbol species_548836; Reactome R-ALL-548836. Derived from a Reactome SimpleEntity. This is a small compound
- MCFA, LCFA [mitochondrial matrix]: symbol species_5690519; Reactome R-ALL-5690519. Derived from a Reactome DefinedSet. This is a list of alternative entities, any of which can perform the given function
- PALM-CoA [cytosol]: symbol species_200993; Reactome R-ALL-200993. Derived from a Reactome SimpleEntity. This is a small compound
- CHPT1:Mg2+/Mn2+ [Golgi membrane]: symbol species_11124151; Reactome R-PFA-1500652; UniProt C6KTB9; Reactome R-HSA-1500652. Derived from a Reactome Complex. Here is Reactomes nested structure for this complex: (C6KTB9, 18420, 29035). Reactome uses a nested structure for complexes, which cannot be fully represented in SBML Level 3 Version 1 core This complex/polymer has been computationally inferred (based on PANTHER) from a complex/polymer involved in an event that has been demonstrated in another species.
- Btn-ACACB:2Mn2+ polymer [mitochondrial outer membrane]: symbol species_11120812; Reactome R-PFA-8867341; UniProt Q8IKE1; Reactome R-HSA-8867341. Derived from a Reactome Polymer. Molecules that consist of an indeterminate number of repeated units. Includes complexes whose stoichiometry is variable or unknown. The repeated unit(s) is(are) identified in the repeatedUnit slot This complex/polymer has been computationally inferred (based on PANTHER) from a complex/polymer involved in an event that has been demonstrated in another species.
- ARF1/3:GTP:PI4KB [Golgi membrane]: symbol species_11124396; Reactome R-PFA-1806287; UniProt Q8IEF2; UniProt Q8I406; UniProt Q7KQL3 ARF1; Reactome R-HSA-1806287. Derived from a Reactome Complex. Here is Reactomes nested structure for this complex: (2x15996, Q8IEF2, Q8I406, 2xQ7KQL3). Reactome uses a nested structure for complexes, which cannot be fully represented in SBML Level 3 Version 1 core This complex/polymer has been computationally inferred (based on PANTHER) from a complex/polymer involved in an event that has been demonstrated in another species.
- NADP+ [endoplasmic reticulum lumen]: symbol species_113564; Reactome R-ALL-113564. Derived from a Reactome SimpleEntity. This is a small compound
- ATP [cytosol]: symbol species_113592; Reactome R-ALL-113592. Derived from a Reactome SimpleEntity. This is a small compound
- OSBPs [cytosol]: symbol species_11132912; Reactome R-PFA-8868084; UniProt Q8II47; Reactome R-HSA-8868084. Derived from a Reactome DefinedSet. This is a list of alternative entities, any of which can perform the given function
- Homologues of ELOVL2 [endoplasmic reticulum membrane]: symbol species_11122911; Reactome R-PFA-548677-3; UniProt C0H545; UniProt C6KSQ7; Reactome R-HSA-548677. Derived from a Reactome DefinedSet. This is a list of alternative entities, any of which can perform the given function
- O2 [cytosol]: symbol species_29368; Reactome R-ALL-29368. Derived from a Reactome SimpleEntity. This is a small compound
- ETA-CoA [endoplasmic reticulum lumen]: symbol species_2046051; Reactome R-ALL-2046051. Derived from a Reactome SimpleEntity. This is a small compound
- GPD1/GPD1L homodimer [cytosol]: symbol species_11119070; Reactome R-PFA-1500610; UniProt Q8IIL4; UniProt Q8I5P5; Reactome R-HSA-1500610. Derived from a Reactome DefinedSet. This is a list of alternative entities, any of which can perform the given function
- CPE [endoplasmic reticulum lumen]: symbol species_8959463; Reactome R-ALL-8959463. Derived from a Reactome SimpleEntity. This is a small compound
- PI5P [nucleoplasm]: symbol species_6810408; Reactome R-ALL-6810408. Derived from a Reactome SimpleEntity. This is a small compound
- TECR,TECRL [endoplasmic reticulum membrane]: symbol species_11122957; Reactome R-PFA-4127425; UniProt Q8II05; Reactome R-HSA-4127425. Derived from a Reactome CandidateSet. A list of entities, one or more of which might perform the given function
- Btn-ACACA [cytosol]: symbol species_11118997; UniProt Q8IKE1; Reactome R-PFA-2976730; Reactome R-HSA-2976730. Derived from a Reactome EntityWithAccessionedSequence. This is a protein
- GSH [cytosol]: symbol species_29450; Reactome R-ALL-29450. Derived from a Reactome SimpleEntity. This is a small compound
- GLA-CoA [endoplasmic reticulum lumen]: symbol species_2046042; Reactome R-ALL-2046042. Derived from a Reactome SimpleEntity. This is a small compound
- Homologues of ELOVL7 [endoplasmic reticulum membrane]: symbol species_11122935; Reactome R-PFA-548661-3; UniProt C0H545; UniProt C6KSQ7; Reactome R-HSA-548661. Derived from a Reactome DefinedSet. This is a list of alternative entities, any of which can perform the given function
- LCFA(-) [plasma membrane]: symbol species_1602366; Reactome R-ALL-1602366. Derived from a Reactome SimpleEntity. This is a small compound
- 2-acyl LPE [endoplasmic reticulum membrane]: symbol species_1498729; Reactome R-ALL-1498729. Derived from a Reactome SimpleEntity. This is a small compound
- DPA-CoA [endoplasmic reticulum lumen]: symbol species_2046057; Reactome R-ALL-2046057. Derived from a Reactome SimpleEntity. This is a small compound
- PI5P [plasma membrane]: symbol species_1806240; Reactome R-ALL-1806240. Derived from a Reactome SimpleEntity. This is a small compound
- acyl-CoA [cytosol]: symbol species_1500578; Reactome R-ALL-1500578. Derived from a Reactome SimpleEntity. This is a small compound
- HSD17B3,12 [endoplasmic reticulum membrane]: symbol species_11122945; Reactome R-PFA-3907274; UniProt C0H4B9; Reactome R-HSA-3907274. Derived from a Reactome CandidateSet. A list of entities, one or more of which might perform the given function
- PI(3,4,5)P3 [plasma membrane]: symbol species_179838; Reactome R-ALL-179838. Derived from a Reactome SimpleEntity. This is a small compound
- 2-acyl LPG [endoplasmic reticulum membrane]: symbol species_1498730; Reactome R-ALL-1498730. Derived from a Reactome SimpleEntity. This is a small compound
- FAPP [cytosol]: symbol species_191385; Reactome R-ALL-191385. Derived from a Reactome SimpleEntity. This is a small compound
- Ac-CoA [mitochondrial matrix]: symbol species_113559; Reactome R-ALL-113559. Derived from a Reactome SimpleEntity. This is a small compound
- 12R-HpETE [cytosol]: symbol species_2142790; Reactome R-ALL-2142790. Derived from a Reactome SimpleEntity. This is a small compound
- PETA [cytosol]: symbol species_428686; Reactome R-ALL-428686. Derived from a Reactome SimpleEntity. This is a small compound
- holo-FDPS dimer:NBPs [cytosol]: symbol species_11134249; Reactome R-PFA-9717836; UniProt Q8II79; Reactome R-HSA-9717836. Derived from a Reactome Complex. Here is Reactomes nested structure for this complex: (3177, 3164, 3059, 6x18420, 7259, 3176, 3141, 2xQ8II79). Reactome uses a nested structure for complexes, which cannot be fully represented in SBML Level 3 Version 1 core This complex/polymer has been computationally inferred (based on PANTHER) from a complex/polymer involved in an event that has been demonstrated in another species.
- PI4KB [cytosol]: symbol species_11124460; UniProt Q8I406; Reactome R-PFA-1604615; Reactome R-HSA-1604615. Derived from a Reactome EntityWithAccessionedSequence. This is a protein
- 1-acyl LPS [endoplasmic reticulum membrane]: symbol species_1498724; Reactome R-ALL-1498724. Derived from a Reactome SimpleEntity. This is a small compound
- PTGES3 [cytosol]: symbol species_11121236; UniProt Q8IKU1; Reactome R-PFA-265269; Reactome R-HSA-265269; Reactome R-HSA-8864254. Derived from a Reactome EntityWithAccessionedSequence. This is a protein
- PI:PITPNB [endoplasmic reticulum membrane]: symbol species_11124268; Reactome R-PFA-1524117; UniProt Q8IDI9; Reactome R-HSA-1524117. Derived from a Reactome Complex. Here is Reactomes nested structure for this complex: (Q8IDI9, 57880). Reactome uses a nested structure for complexes, which cannot be fully represented in SBML Level 3 Version 1 core This complex/polymer has been computationally inferred (based on PANTHER) from a complex/polymer involved in an event that has been demonstrated in another species.
- bile salts [cytosol]: symbol species_193416; Reactome R-ALL-193416. Derived from a Reactome DefinedSet. This is a list of alternative entities, any of which can perform the given function
- CDP-DAG [endoplasmic reticulum membrane]: symbol species_426955; Reactome R-ALL-426955. Derived from a Reactome SimpleEntity. This is a small compound
- DAG [plasma membrane]: symbol species_114519; Reactome R-ALL-114519. Derived from a Reactome SimpleEntity. This is a small compound
- LA-CoA [endoplasmic reticulum lumen]: symbol species_2046063; Reactome R-ALL-2046063. Derived from a Reactome SimpleEntity. This is a small compound
- PI [Golgi membrane]: symbol species_1524146; Reactome R-ALL-1524146. Derived from a Reactome SimpleEntity. This is a small compound
- HPGDS dimer [cytosol]: symbol species_11124867; Reactome R-PFA-2142683; UniProt Q8ILQ7 GST; Reactome R-HSA-2142683. Derived from a Reactome Complex. Here is Reactomes nested structure for this complex: (2xQ8ILQ7, 2x57925). Reactome uses a nested structure for complexes, which cannot be fully represented in SBML Level 3 Version 1 core This complex/polymer has been computationally inferred (based on PANTHER) from a complex/polymer involved in an event that has been demonstrated in another species.
- MCFA-CoA, LCFA-CoA [endoplasmic reticulum lumen]: symbol species_8848288; Reactome R-ALL-8848288. Derived from a Reactome DefinedSet. This is a list of alternative entities, any of which can perform the given function
- Ac-CoA [cytosol]: symbol species_76183; Reactome R-ALL-76183. Derived from a Reactome SimpleEntity. This is a small compound
- LPIN [endoplasmic reticulum membrane]: symbol species_11124256; Reactome R-PFA-1500636; UniProt O77317; Reactome R-HSA-1500636. Derived from a Reactome DefinedSet. This is a list of alternative entities, any of which can perform the given function
- PIP4K2 dimers [nucleoplasm]: symbol species_11131699; Reactome R-PFA-6811466; UniProt Q8I239 PIP5K; Reactome R-HSA-6811466. Derived from a Reactome CandidateSet. A list of entities, one or more of which might perform the given function
- ACOT9 [mitochondrial matrix]: symbol species_11128162; UniProt O96259; Reactome R-PFA-5690069; Reactome R-HSA-5690069; Reactome R-HSA-5690051. Derived from a Reactome EntityWithAccessionedSequence. This is a protein
- FADH2 [mitochondrial matrix]: symbol species_31649; Reactome R-ALL-31649. Derived from a Reactome SimpleEntity. This is a small compound
- CERA [plasma membrane]: symbol species_429807; Reactome R-ALL-429807. Derived from a Reactome SimpleEntity. This is a small compound
- 25OH-CHOL [endoplasmic reticulum membrane]: symbol species_8868399; Reactome R-ALL-8868399. Derived from a Reactome SimpleEntity. This is a small compound
- ADP [cytosol]: symbol species_29370; Reactome R-ALL-29370. Derived from a Reactome SimpleEntity. This is a small compound
- PIK3C3:Mn2+:PIK3R4:Mn2+ [cytosol]: symbol species_11124405; Reactome R-PFA-1806266; UniProt Q8IB64; UniProt Q8I3V5; Reactome R-HSA-1806266; Reactome R-HSA-1806185. Derived from a Reactome Complex. Here is Reactomes nested structure for this complex: (2x29035, Q8IB64, Q8I3V5). Reactome uses a nested structure for complexes, which cannot be fully represented in SBML Level 3 Version 1 core This complex/polymer has been computationally inferred (based on PANTHER) from a complex/polymer involved in an event that has been demonstrated in another species.
- PI(4,5)P2 [plasma membrane]: symbol species_179856; Reactome R-ALL-179856. Derived from a Reactome SimpleEntity. This is a small compound
- PIP5K1A-C [cytosol]: symbol species_11124352; Reactome R-PFA-1806157; UniProt Q8I239 PIP5K; Reactome R-HSA-1806157. Derived from a Reactome DefinedSet. This is a list of alternative entities, any of which can perform the given function
- CDP-DAG [mitochondrial inner membrane]: symbol species_1524064; Reactome R-ALL-1524064. Derived from a Reactome SimpleEntity. This is a small compound
- Homologues of LPCAT4 [endoplasmic reticulum membrane]: symbol species_11119023; Reactome R-PFA-1498768-3; UniProt Q8IKZ8; UniProt Q8I310; Reactome R-HSA-1498768; Reactome R-HSA-1524037; Reactome R-HSA-1524035. Derived from a Reactome DefinedSet. This is a list of alternative entities, any of which can perform the given function
- 12S-HpETE [cytosol]: symbol species_2142811; Reactome R-ALL-2142811. Derived from a Reactome SimpleEntity. This is a small compound
- CIT [cytosol]: symbol species_76190; Reactome R-ALL-76190. Derived from a Reactome SimpleEntity. This is a small compound
- Cho [cytosol]: symbol species_264618; Reactome R-ALL-264618. Derived from a Reactome SimpleEntity. This is a small compound
- CO2 [cytosol]: symbol species_113528; Reactome R-ALL-113528. Derived from a Reactome SimpleEntity. This is a small compound
- Homologues of ABCB11 [plasma membrane]: symbol species_11120602; Reactome R-PFA-193509-5; UniProt Q8IKZ6; UniProt Q8IHR3; UniProt Q7K6A5; UniProt Q8IDH9 ABCB6; Reactome R-HSA-193509. Derived from a Reactome DefinedSet. This is a list of alternative entities, any of which can perform the given function
- atR-PALM [cytosol]: symbol species_2534407; Reactome R-ALL-2534407. Derived from a Reactome SimpleEntity. This is a small compound
- ELOVL1,2,3,5 [endoplasmic reticulum membrane]: symbol species_11122924; Reactome R-PFA-5676214; UniProt C0H545; UniProt Q8I251; UniProt C6KSQ7; Reactome R-HSA-5676214. Derived from a Reactome DefinedSet. This is a list of alternative entities, any of which can perform the given function
- 18(S)-HpEPE [cytosol]: symbol species_9020583; Reactome R-ALL-9020583. Derived from a Reactome SimpleEntity. This is a small compound
- DHAP [cytosol]: symbol species_75970; Reactome R-ALL-75970. Derived from a Reactome SimpleEntity. This is a small compound
- PPi [endoplasmic reticulum membrane]: symbol species_2046049; Reactome R-ALL-2046049. Derived from a Reactome SimpleEntity. This is a small compound
- TPA-CoA [endoplasmic reticulum lumen]: symbol species_2046065; Reactome R-ALL-2046065. Derived from a Reactome SimpleEntity. This is a small compound
- PCYT2 dimer [endoplasmic reticulum membrane]: symbol species_11124245; Reactome R-PFA-1500642; UniProt Q8IDM2; Reactome R-HSA-1500642. Derived from a Reactome Complex. Here is Reactomes nested structure for this complex: (2xQ8IDM2). Reactome uses a nested structure for complexes, which cannot be fully represented in SBML Level 3 Version 1 core This complex/polymer has been computationally inferred (based on PANTHER) from a complex/polymer involved in an event that has been demonstrated in another species.
- PE [endoplasmic reticulum lumen]: symbol species_9843247; Reactome R-ALL-9843247. Derived from a Reactome SimpleEntity. This is a small compound
- SACM1L [endoplasmic reticulum membrane]: symbol species_11124444; UniProt Q8IDF9; Reactome R-PFA-1604637; Reactome R-HSA-1604637. Derived from a Reactome EntityWithAccessionedSequence. This is a protein
- 25OH-CHOL [plasma membrane]: symbol species_8868400; Reactome R-ALL-8868400. Derived from a Reactome SimpleEntity. This is a small compound
- adenosine 5'-monophosphate [endoplasmic reticulum membrane]: symbol species_2046064; Reactome R-ALL-2046064. Derived from a Reactome SimpleEntity. This is a small compound
- CoA-SH [endoplasmic reticulum lumen]: symbol species_162743; Reactome R-ALL-162743. Derived from a Reactome SimpleEntity. This is a small compound
- PLEKHA8 [Golgi membrane]: symbol species_11133042; UniProt Q8I2Z4; Reactome R-PFA-5216169; Reactome R-HSA-5216169; Reactome R-HSA-8870506. Derived from a Reactome EntityWithAccessionedSequence. This is a protein
- NAD+ [cytosol]: symbol species_29360; Reactome R-ALL-29360. Derived from a Reactome SimpleEntity. This is a small compound
- FAD [mitochondrial matrix]: symbol species_113596; Reactome R-ALL-113596. Derived from a Reactome SimpleEntity. This is a small compound
- PIP4K2/5K1 [cytosol]: symbol species_11124455; Reactome R-PFA-1806163; UniProt Q8I239 PIP5K; Reactome R-HSA-1806163. Derived from a Reactome DefinedSet. This is a list of alternative entities, any of which can perform the given function
- SPHM [plasma membrane]: symbol species_9843210; Reactome R-ALL-9843210. Derived from a Reactome SimpleEntity. This is a small compound
- ATP [endoplasmic reticulum membrane]: symbol species_211579; Reactome R-ALL-211579. Derived from a Reactome SimpleEntity. This is a small compound
- GSSG [cytosol]: symbol species_111745; Reactome R-ALL-111745. Derived from a Reactome SimpleEntity. This is a small compound
- SRD5A3 [endoplasmic reticulum membrane]: symbol species_11134197; UniProt C6S3J5; Reactome R-PFA-469663; Reactome R-HSA-469663. Derived from a Reactome EntityWithAccessionedSequence. This is a protein
- ACA-CoA [mitochondrial matrix]: symbol species_73871; Reactome R-ALL-73871. Derived from a Reactome SimpleEntity. This is a small compound
- OSBP [cytosol]: symbol species_11132920; UniProt Q8II47; Reactome R-PFA-429725; Reactome R-HSA-429725. Derived from a Reactome EntityWithAccessionedSequence. This is a protein
- PI [plasma membrane]: symbol species_426658; Reactome R-ALL-426658. Derived from a Reactome SimpleEntity. This is a small compound
- PIP4K2 dimers [cytosol]: symbol species_11124375; Reactome R-PFA-1806229; UniProt Q8I239 PIP5K; Reactome R-HSA-1806229. Derived from a Reactome CandidateSet. A list of entities, one or more of which might perform the given function
- LPGAT [endoplasmic reticulum membrane]: symbol species_11124087; Reactome R-PFA-1524026; UniProt Q8IKZ8; UniProt Q8I310; Reactome R-HSA-1524026. Derived from a Reactome DefinedSet. This is a list of alternative entities, any of which can perform the given function
- PI3P [early endosome membrane]: symbol species_1806200; Reactome R-ALL-1806200. Derived from a Reactome SimpleEntity. This is a small compound
- PE [endoplasmic reticulum membrane]: symbol species_1500581; Reactome R-ALL-1500581. Derived from a Reactome SimpleEntity. This is a small compound
- KDSR [endoplasmic reticulum membrane]: symbol species_11121779; UniProt C0H4A1; Reactome R-PFA-428134; Reactome R-HSA-428134. Derived from a Reactome EntityWithAccessionedSequence. This is a protein
- GPD2 [mitochondrial inner membrane]: symbol species_11120415; UniProt O97245; Reactome R-PFA-188469; Reactome R-HSA-188469. Derived from a Reactome EntityWithAccessionedSequence. This is a protein
- ALA [endoplasmic reticulum lumen]: symbol species_2046056; Reactome R-ALL-2046056. Derived from a Reactome SimpleEntity. This is a small compound
- 12S-HETE [cytosol]: symbol species_2142678; Reactome R-ALL-2142678. Derived from a Reactome SimpleEntity. This is a small compound
- MCFA-CoA, LCFA-CoA [mitochondrial matrix]: symbol species_5690540; Reactome R-ALL-5690540. Derived from a Reactome DefinedSet. This is a list of alternative entities, any of which can perform the given function
- ARF1/3:GTP [Golgi membrane]: symbol species_11124394; Reactome R-PFA-1806258; UniProt Q8IEF2; UniProt Q7KQL3 ARF1; Reactome R-HSA-1806258. Derived from a Reactome DefinedSet. This is a list of alternative entities, any of which can perform the given function
- DGL-CoA [endoplasmic reticulum lumen]: symbol species_2046045; Reactome R-ALL-2046045. Derived from a Reactome SimpleEntity. This is a small compound
- PNPLA5 [cytosol]: symbol species_11131993; UniProt O96266; Reactome R-PFA-8848346; Reactome R-HSA-8848346. Derived from a Reactome EntityWithAccessionedSequence. This is a protein
- atROL [cytosol]: symbol species_30209; Reactome R-ALL-30209. Derived from a Reactome SimpleEntity. This is a small compound
- PC:PITPNB [endoplasmic reticulum membrane]: symbol species_11124263; Reactome R-PFA-1524110; UniProt Q8IDI9; Reactome R-HSA-1524110. Derived from a Reactome Complex. Here is Reactomes nested structure for this complex: (57643, Q8IDI9). Reactome uses a nested structure for complexes, which cannot be fully represented in SBML Level 3 Version 1 core This complex/polymer has been computationally inferred (based on PANTHER) from a complex/polymer involved in an event that has been demonstrated in another species.
- AA-CoA [cytosol]: symbol species_548819; Reactome R-ALL-548819. Derived from a Reactome SimpleEntity. This is a small compound
- C18-S1P [extracellular region]: symbol species_419305; Reactome R-ALL-419305. Derived from a Reactome SimpleEntity. This is a small compound
- G3P [mitochondrial matrix]: symbol species_188458; Reactome R-ALL-188458. Derived from a Reactome SimpleEntity. This is a small compound
- LCFA(-) [endoplasmic reticulum membrane]: symbol species_1524021; Reactome R-ALL-1524021. Derived from a Reactome SimpleEntity. This is a small compound
- PC:PITPNB [Golgi membrane]: symbol species_11124207; Reactome R-PFA-1524122; UniProt Q8IDI9; Reactome R-HSA-1524122. Derived from a Reactome Complex. Here is Reactomes nested structure for this complex: (57643, Q8IDI9). Reactome uses a nested structure for complexes, which cannot be fully represented in SBML Level 3 Version 1 core This complex/polymer has been computationally inferred (based on PANTHER) from a complex/polymer involved in an event that has been demonstrated in another species.
- Glycerol [cytosol]: symbol species_76116; Reactome R-ALL-76116. Derived from a Reactome SimpleEntity. This is a small compound
- CDIPT:Mg2+/Mn2+ [endoplasmic reticulum membrane]: symbol species_11124161; Reactome R-PFA-1500647; UniProt C0H5B7; Reactome R-HSA-1500647. Derived from a Reactome Complex. Here is Reactomes nested structure for this complex: (18420, 29035, C0H5B7). Reactome uses a nested structure for complexes, which cannot be fully represented in SBML Level 3 Version 1 core This complex/polymer has been computationally inferred (based on PANTHER) from a complex/polymer involved in an event that has been demonstrated in another species.
- LPIN1,2,3 [endoplasmic reticulum membrane]: symbol species_11119149; Reactome R-PFA-549151; UniProt O77317; Reactome R-HSA-549151. Derived from a Reactome CandidateSet. A list of entities, one or more of which might perform the given function
- C16DH CER [endoplasmic reticulum lumen]: symbol species_9843232; Reactome R-ALL-9843232. Derived from a Reactome SimpleEntity. This is a small compound
- Na+ [extracellular region]: symbol species_74113; Reactome R-ALL-74113. Derived from a Reactome SimpleEntity. This is a small compound
- AA-CoA [endoplasmic reticulum lumen]: symbol species_2046053; Reactome R-ALL-2046053. Derived from a Reactome SimpleEntity. This is a small compound
- Homologues of SGMS1 [Golgi membrane]: symbol species_11121914; Reactome R-PFA-429782-4; UniProt A0A143ZVB5; UniProt C6KT86; UniProt C6KT87; Reactome R-HSA-429782. Derived from a Reactome DefinedSet. This is a list of alternative entities, any of which can perform the given function
- CDP-Cho [cytosol]: symbol species_1524060; Reactome R-ALL-1524060. Derived from a Reactome SimpleEntity. This is a small compound
- DMAPP [cytosol]: symbol species_191324; Reactome R-ALL-191324. Derived from a Reactome SimpleEntity. This is a small compound